MNXR185530: reaction in the MetaNetX namespace

Reaction: Seryl-Seryl-Carrier-Proteins (MNXM1091466) + NAD(+) (MNXM8) = NADH (MNXM10) + a 2-aminomalonyl semialdehyde-[L-seryl-carrier protein] (MNXM164421) + 2 H(+) (MNXM1)
Mass and charge balanced.

The same reaction in each source database:
- ModelSEED rxn44096: NAD + Seryl-Seryl-Carrier-Proteins = NADH + 2 H+ + 2-aminomalonyl-semialdehyde-PCP
